A drug

## Properties
* Formula: C12H18N2O2
* Exact mass: 222.1368
* Mol weight: 222.28

## Efficacy
* Vasodilator

The drug described above: Nicametate (INN)
KEGG drug D08269

## Comment
* Nicotinic acid derivative
* Chemical structure group: DG01515

## Cross-references
* CAS: 3099-52-3
* PubChem: 96024956
* LigandBox: D08269
* NIKKAJI: J7.680E
